Reaction: AH2 (MNXM1102421) + D-glucono-1,5-lactone (MNXM1369177) = D-glucose (MNXM1364061) + A (MNXM35)
Not balanced or not checked.
Compounds:
- AH2 (MNXM1102421; seedM:cpd11610)
- D-glucono-1,5-lactone (MNXM1369177; chebi:16217), C6H10O6, charge 0, SMILES O=C1O[C@H](CO)[C@@H](O)[C@H](O)[C@H]1O
- D-glucose (MNXM1364061; chebi:4167), C6H12O6, charge 0, SMILES OC[C@H]1OC(O)[C@H](O)[C@@H](O)[C@@H]1O
- A (MNXM35; chebi:13193), H4*, charge 0, SMILES [H][*]([H])([H])[H]

The same reaction in each source database:
- ModelSEED: D-Glucose + A = Gluconolactone + AH2

Names: D-glucose:acceptor 1-oxidoreductase; D-Glucose:(pyrroloquinone-quinone) 1-oxidoreductase; R00305; soluble quinoprotein glucose dehydrogenase
EC numbers: 1.1.99.10 (Transferred entry: 1.1.5.9); 1.1.99.35 (soluble quinoprotein glucose dehydrogenase)
Source identifiers: ModelSEED rxn05806
MetaNetX MNXR189467
